SynGO synapse annotation of Ank3
GO-CAM causal activity model. Organism: Mus musculus.
Rationale: Figure 2: ANK3 (ankyrin-G) co-localizes with Homer1b/c at postsynaptic densities of mouse primary cortical cultured neurons. Furthermore, ankyrin-G (ANK3) 190kDa, but not 270kDa, robustly coimmunoprecipitated with Homer1b/c in PSD-enriched fractions (Fig. 2b).. Experimental description: M&M: "Dissociated primary cortical cultured neurons were prepared from P0 C57BL/6J (The Jackson Laboratory)." antibody: mouse ankyrin-G (Neuromab; N106/36) rabbit ankyrin-G (SantaCruz; sc-28561) "3XHA-ankyrin-G (EX-Mm25668-M06) was purchased from GeneCopoeia. Three domain fragments of ankyrin-G (amino acids 1-807, 808-1475, 1476-1961) were amplified from 3XHA-ankyrin-G. GFP-tagged ankyrin-G was amplified from 3XHA-ankyrin-G, and subcloned into pEGFP-N2 (#6801-1; Clontech) using the Infusion ligation independent cloning kit (Clontech). The detailed information was described previously [26, 27]."

Annotated activities:
1. activity of Ank3 [PMID 33398084]
   occurs in: postsynaptic density [PMID 33398084]

Gene products: Ank3